FAM13A: pathway-derived functional interactions
Reactome functional interaction network. Organism: Homo sapiens.

FAM13A acts on [catalysis] RAC1.